GLS
Organism: Homo sapiens
Protein name: Glutaminase kidney isoform, mitochondrial

Receptors in cell-cell communication lists:
GRM1 (Metabotropic glutamate receptor 1): listed by Pavlicev 2017
GRM2 (Metabotropic glutamate receptor 2): listed by Pavlicev 2017
GRM3 (Metabotropic glutamate receptor 3): listed by Pavlicev 2017
GRM4 (Metabotropic glutamate receptor 4): listed by Pavlicev 2017
GRM5 (Metabotropic glutamate receptor 5): listed by Pavlicev 2017
GRM6 (Metabotropic glutamate receptor 6): listed by Pavlicev 2017
GRM7 (Metabotropic glutamate receptor 7): listed by Pavlicev 2017
GRM8 (Metabotropic glutamate receptor 8): listed by Pavlicev 2017